Activation of APC/C and APC/C:Cdc20 mediated degradation of mitotic proteins

Organism: Homo sapiens
Source: Reactome R-HSA-176814; GO: anaphase-promoting complex-dependent catabolic process (GO:0031145)

Parent pathway: APC/C-mediated degradation of cell cycle proteins
Contains the pathways:
- APC/C:Cdc20 mediated degradation of mitotic proteins
- Phosphorylation of the APC/C

APC/C:Cdc20 is first activated at the prometaphase/metaphase transition through phosphorylation of core subunits of the APC/C by mitotic kinases as well as recruitment of the APC/C activator protein Cdc20. APC/C:Cdc20 promotes the multiubiquitination and ordered degradation of Cyclin A and Nek2 degradation in prometaphase followed by Cyclin B and securin in metaphase (Reviewed in Castro et al., 2005).
References, PMID: 15678131

Genes (sub-pathways included) (64): ADRM1, ANAPC1, ANAPC10, ANAPC11, ANAPC15, ANAPC16, ANAPC2, ANAPC4, ANAPC5, ANAPC7, BUB1B, BUB3, CCNA1, CCNA2, CCNB1, CDC16, CDC20, CDC23, CDC26, CDC27, CDK1, MAD2L1, NEK2, PLK1, PSMA1, PSMA2, PSMA3, PSMA4, PSMA5, PSMA6, PSMA7, PSMB1, PSMB2, PSMB3, PSMB4, PSMB5, PSMB6, PSMB7, PSMC1, PSMC2, PSMC3, PSMC4, PSMC5, PSMC6, PSMD1, PSMD11, PSMD12, PSMD13, PSMD14, PSMD2, PSMD3, PSMD6, PSMD7, PSMD8, PTTG1, RPS27A, SEM1, UBA52, UBB, UBC, UBE2C, UBE2D1, UBE2E1, UBE2S